MNXR205418: reaction in the MetaNetX namespace

Reaction: (13Z)-docosenoyl-CoA + (S)-carnitine = (13Z)-Docos-13-enoylcarnitine + CoA
Mass and charge balanced.
Compounds:
- (13Z)-docosenoyl-CoA (MNXM1103851; chebi:74068), C43H72N7O17P3S, charge -4, SMILES CCCCCCCC/C=C\CCCCCCCCCCCC(=O)SCCNC(=O)CCNC(=O)[C@H](O)C(C)(C)COP(=O)([O-])OP(=O)([O-])OC[C@H]1O[C@@H](N2C=NC3=C2N=CN=C3N)[C@H](O)[C@@H]1OP(=O)([O-])[O-]
- (S)-carnitine (MNXM1105736; chebi:11060), C7H15NO3, charge 0, SMILES C[N+](C)(C)C[C@@H](O)CC(=O)[O-]
- (13Z)-Docos-13-enoylcarnitine (MNXM1505078; hmdb:HMDB0241601), C29H55NO4, charge 0, SMILES CCCCCCCCC=CCCCCCCCCCCCC(=O)OC(CC(=O)[O-])C[N+](C)(C)C
- CoA (MNXM727276; chebi:57287), C21H32N7O16P3S, charge -4, SMILES CC(C)(COP(=O)([O-])OP(=O)([O-])OC[C@H]1O[C@@H](N2C=NC3=C2N=CN=C3N)[C@H](O)[C@@H]1OP(=O)([O-])[O-])[C@@H](O)C(=O)NCCC(=O)NCCS

The same reaction in each source database:
- VMH HMR_2705: L-Carnitine + cis-13-docosenoyl-CoA => Coenzyme A + Docosenoylcarnitine
- VMH HMR_2707: L-Carnitine + cis-13-docosenoyl-CoA => Coenzyme A + Docosenoylcarnitine
- VMH HMR_2854: L-Carnitine + cis-13-docosenoyl-CoA => Coenzyme A + Docosenoylcarnitine
